Enzyme: N5-(carboxyethyl)ornithine synthase
EC 1.5.1.24
Class: Oxidoreductases > Acting on the CH-NH group of donors > With NAD+ or NADP+ as acceptor
Systematic name: N5-(L-1-carboxyethyl)-L-ornithine:NADP+ oxidoreductase (L-ornithine-forming)
Also called: 5-N-(L-1-carboxyethyl)-L-ornithine:NADP+ oxidoreductase (L-ornithine-forming)

[Reaction]
- N5-(L-1-carboxyethyl)-L-ornithine + NADP+ + H2O = L-ornithine + pyruvate + NADPH + H+

[Reactions in KEGG]
- N5-(L-1-Carboxyethyl)-L-ornithine + NADP+ + H2O <=> L-Ornithine + Pyruvate + NADPH + H+ (R00666)

[Substrates]
- N5-(L-1-carboxyethyl)-L-ornithine; NADP+; H2O

[Products]
- L-ornithine; pyruvate; NADPH; H+

[Comment]
- In the reverse direction, L-lysine can act instead of L-ornithine, but more slowly. Acts on the amino group. cf. EC 1.5.1.16, D-lysopine dehydrogenase.

[Orthologs]
- N5-(carboxyethyl)ornithine synthase (ceo, K00298)

[History]
- EC 1.5.1.24 created 1990

[References]
- Thompson J. N5-(L-1-carboxyethyl)-L-ornithine:NADP+ oxidoreductase from Streptococcus lactis. Purification and partial characterization. J Biol Chem 264:9592-601 (1989) PMID:2498334
